Organism: Homo sapiens

Steps (the source gives no order; links and order are inferred where one step's product is used by another):

1. Transport
calcium [extracellular region] → calcium [cytoplasm]
Catalysed by: glutamate/NMDAR1/NMDAR2
Where:
  glutamate/NMDAR1/NMDAR2 = complex of glutamate, NMDAR1 (GRIN1), NMDAR2
  NMDAR2 = any of NMDAR2A (GRIN2A), NMDAR2C (GRIN2C), NMDAR2D (GRIN2D), NMDAR2B (GRIN2B)
Next: step 2

2. Complex assembly
calcium [cytoplasm] → CaM + CaM/Ca ++
Where:
  CaM = any of Similar to CaM1, Similar to CaM2, CaM1, CaM2 (CAMK2B), CaM3, Similar to CaM3
  CaM/Ca ++ = complex of CaM, calcium
Next: step 3

3. Complex assembly
PSD95/NOS I → PSD95 (DLG4) + endothelium-derived relaxing factor synthase (NOS1) [cytoplasm]
Catalysed by: CaM/Ca ++
Where:
  PSD95/NOS I = complex of PSD95 (DLG4), endothelium-derived relaxing factor synthase (NOS1)
Next: step 4

4.
endothelium-derived relaxing factor synthase (NOS1) → endothelium-derived relaxing factor synthase (NOS1) {active}
Takes place in: cytoplasm
Catalysed by: Calcineurin {active}
Where:
  Calcineurin {active} = complex of Calcineurin A alpha (PPP3CA), Calcineurin A gamma (PPP3CC), Calcineurin A beta (PPP3CB)
Next: step 7, step 5, step 6

5.
endothelium-derived relaxing factor synthase (NOS1) {active} → endothelium-derived relaxing factor synthase (NOS1)
Takes place in: cytoplasm
Catalysed by: PKC {active}
Where:
  PKC {active} = any of PKC-alpha (PRKCA), PKC-beta (PRKCB)
Next: step 4

6.
endothelium-derived relaxing factor synthase (NOS1) {active} → endothelium-derived relaxing factor synthase (NOS1)
Takes place in: cytoplasm
Catalysed by: PKA {active}
Where:
  PKA {active} = complex of PKA regulatory type II alpha (PRKAR2A), PKA regulatory type II beta (PRKAR2B), PKA catalytic gamma (PRKACG), PKA regulatory type I alpha (PRKAR1A), PKA catalytic beta (PRKACB), PKA regulatory type I beta (PRKAR1B)
Next: step 4

7.
2-amino-5-ureidovaleric acid → (s)-2-amino-5-guanidinovaleric acid + nitrogen monoxide
Catalysed by: endothelium-derived relaxing factor synthase (NOS1) {active} [cytoplasm]

Members (19): CAMK2B, DLG4, GRIN1, GRIN2A, GRIN2B, GRIN2C, GRIN2D, NOS1, PPP3CA, PPP3CB, PPP3CC, PRKACB, PRKACG, PRKAR1A, PRKAR1B, PRKAR2A, PRKAR2B, PRKCA, PRKCB

Name of the pathway: nitric oxide signaling pathway
BioCarta (as imported by the Pathway Interaction Database) nos1pathway